3-chlorobenzoate (cpd24414) in ModelSEED biochemistry

formula C7H4ClO2, charge -1, mass 156.0; SMILES O=C([O-])c1cccc(Cl)c1; InChIKey LULAYUGMBFYYEX-UHFFFAOYSA-M

Synonyms: 3-chlorobenzoic acid; m-chlorobenzoate; meta-chlorobenzoate; m-chlorobenzoic acid

MetaCyc CPD-3486

Formed in:
- H+ + Cl- + 3-Hydroxybenzoate => H2O + 3-chlorobenzoate (rxn20921)
- H2O + NAD + 3-chlorobenzaldehyde => NADH + 2 H+ + 3-chlorobenzoate (rxn25930, EC 1.2.1.28)
- Bupropion => 3-chlorobenzoate (rxn26844)
- H2O + m-chlorohippurate => Glycine + 3-chlorobenzoate (rxn26845)
Consumed in:
- O2 + 3-chlorobenzoate + Donor-H2 <=> Acceptor + 1-carboxy-3-chloro-4,5-dihydroxycyclohexa-2,6-diene (rxn20895, EC 1.14.12.-)
- O2 + 3-chlorobenzoate + Donor-H2 <=> Acceptor + 1-carboxy-3-chloro-3,4-dihydroxycyclohexa-1,5-diene (rxn20896, EC 1.14.12.-)
- NADH + O2 + H+ + 3-chlorobenzoate => NAD + 3-chloro-3,5-cyclohexadiene-l,2-diol-1-carboxylate (rxn25900, EC 1.14.12.-)
- NADH + O2 + H+ + 3-chlorobenzoate => NAD + 5-chloro-3,5-cyclohexadiene-l,2-diol-1-carboxylate (rxn25901, EC 1.14.12.-)